MNXR204414: reaction in the MetaNetX namespace

Reaction: NADH (MNXM10) + 3alpha,7alpha-dihydroxy-24-oxo-5beta-cholestanoyl CoA (MNXM1104147) + H(+) (MNXM1) = 25(S)-trihydroxycoprostanoyl-CoA (MNXM1560366) + NAD(+) (MNXM8)
Mass and charge balanced.

The same reaction in each source database:
- VMH CE5166OR: Nicotinamide adenine dinucleotide + 25(S)-trihydroxycoprostanoyl-CoA => h + Nicotinamide adenine dinucleotide - reduced + 3a,7a-Dihydroxy-5b-24-oxocholestanoyl-CoA
